Pathway: ubiquinone biosynthesis
Organism: Blochmanniella floridana

Class: Cofactor biosynthesis

Member: 4-hydroxybenzoate octaprenyltransferase, gene ubiA (Bfl025), UniProt Q7VQU0, EC 2.5.1.39
  all-trans-octaprenyl diphosphate + 4-hydroxybenzoate = 4-hydroxy-3-(all-trans-octaprenyl)benzoate + diphosphate [RHEA:27782]
  Cofactors: Mg(2+)
  Location: Cell inner membrane; Multi-pass membrane protein
  Evidence for the pathway: by sequence model
Member: 3-octaprenyl-4-hydroxybenzoate carboxy-lyase, gene ubiD (Bfl620), UniProt Q7VRJ3, EC 4.1.1.98
  a 4-hydroxy-3-(all-trans-polyprenyl)benzoate + H(+) = a 2-(all-trans-polyprenyl)phenol + CO2 [RHEA:41680]
  Cofactors: prenylated FMN, Mn(2+)
  Location: Cell membrane; Peripheral membrane protein
  Evidence for the pathway: by sequence model
Member: Ubiquinone/menaquinone biosynthesis C-methyltransferase UbiE, gene ubiE (Bfl622), UniProt Q7VRJ1, EC 2.1.1.163, 2.1.1.201
  a 2-demethylmenaquinol + S-adenosyl-L-methionine = a menaquinol + S-adenosyl-L-homocysteine + H(+) [RHEA:42640]
  a 2-methoxy-6-(all-trans-polyprenyl)benzene-1,4-diol + S-adenosyl-L-methionine = a 5-methoxy-2-methyl-3-(all-trans-polyprenyl)benzene-1,4-diol + S-adenosyl-L-homocysteine + H(+) [RHEA:28286]
  Function: Methyltransferase required for the conversion of demethylmenaquinol (DMKH2) to menaquinol (MKH2) and the conversion of 2-polyprenyl-6-methoxy-1,4-benzoquinol (DDMQH2) to 2-polyprenyl-3-methyl-6-methoxy-1,4-benzoquinol (DMQH2).
  Evidence for the pathway: by sequence model
